PLA2G4B: innate immunity interactions
Curated in InnateDB. Organism: Homo sapiens.

CREB1 interacts with PLA2G4B (physical association; PLA2G4B dna). chromatin immunoprecipitation array, lymphocyte, chronic myeloid leukemia cell line, PMID 18160048